EF0117 regulon
Enterococcus faecalis V583, RegPrecise 3

Regulator family: GntR/MocR
Regulator locus tag: EF0117
Regulog: EF0117 - Enterococcaceae
Regulator type: Transcription factor
Size: 3 genes in 2 operons
Method: comparative genomics reconstruction; positions are relative to the first gene's start codon

Regulated operons:
Operon EF0118-phzF
  Site: AAATTGTAT-(3)-ATACAATTA at -76 (score 9.5)
  EF0118: Ornithine cyclodeaminase (EC 4.3.1.12)
  phzF (EF0119): Phenazine biosynthesis protein PhzF
Operon EF0117
  Site: TAATTGTAT-(3)-ATACAATTT at -42 (score 9.5)
  EF0117: Transcriptional regulator, GntR family domain / Aspartate aminotransferase (EC 2.6.1.1)
